Organism: Gallus gallus
Source: iPTMnet
Note: the organism is that of the substrates

Substrates (phosphorylation sites) (3):
- SRC (SRC proto-oncogene, non-receptor tyrosine kinase): S12 (UniProt); PMID 2996780
- CNN1 (calponin 1): S175 (UniProt); T184 (UniProt); PMID 10873572
- MYBPC3 (myosin binding protein C3): S1169 (UniProt); S265 (UniProt); T274 (UniProt); PMID 9784245

Enzyme: PKC
